KRAS pathway and drugs to inhibit KRAS-mutated tumors
Mechanisms and current advances in treating KRAS-mutated lung cancer. Cynthia Hsin-Ya Chao, et al. Chin Med J Pulm Crit Care Med. 2025 Sep;3(3). PMC12529572, F4

Overview of KRAS pathway and drugs to inhibit KRAS-mutated tumors. KRAS activity can be targeted either directly using KRAS inhibitors or indirectly by inhibiting its upstream activators or downstream signaling pathways. Other possible ways to inhibit KRAS indirectly include vaccination, PROTACs, siRNA, and adoptive cell therapies. AKT: Protein kinase B; CDK 4/6: Cyclin-dependent kinase 4/6; CRISPR/Cas9: Clustered regularly interspaced short palindromic repeats/CRISPR-associated protein 9; ERK: Extracellular-regulated protein kinase; G12C: Glycine-to-cysteine substitution at codon 12; G12D: Glycine-to-aspartic acid substitution at codon 12; G12V: Glycine-to-valine substitution at codon 12; G13C: Glycine-to-cysteine substitution at codon 13; GEF: Guanine nucleotide exchange factor; GAP: GTPase-activating protein; GDP: Guanosine diphosphate; GTP: Guanosine triphosphate; GRB2: Growth factor receptor-bound protein 2; JAB: Janus kinase-binding protein; KRAS: Kirsten rat sarcoma viral oncogene homolog; MAPK: Mitogen-activated protein kinase; MEK: Mitogen-activated protein kinase kinase; mTOR: Mammalian target of rapamycin; PD-1: Programmed death-1; PD-L1: Programmed death ligand 1; PI3K: Phosphoinositide 3-kinase; Q61H: Glycine- to-histidine substitution at codon 61; RAF: Raf kinase; RAS: Rat sarcoma; RTK: Receptor tyrosine kinase; SHP2: Src homology 2 domain-containing protein tyrosine phosphatase 2; SOS: Son of sevenless; PROTACs: Proteolysis-targeting chimeras

Automatic matches of the figure's words to Homo sapiens gene names (unchecked): GRB2, KRAS, MTOR, CCND1
